Pathway figure: Efforts to target signaling pathways in fusion-positive rhabdomyosarcoma
Paper: Towards directed therapy for fusion-positive rhabdomyosarcoma. George M. Turco, et al. Pharmacol Ther. 2025 Dec;276(NA). PMC13112368, F2
Text mining of the figure suggests these Homo sapiens genes: IGF1R, FGFR2, FGFR4, SMO, GLI2, RP6, WEE1, FH, NES, BRD4, ATR, ATRIP, ATM, MYCN, CXCR4, APC, CTNNB1

Caption: Cellular signaling pathways that have or are being evaluated as targetable in FP-RMS include those active at the plasma membrane, including RTKs and downstream signaling members, organic cation transporters (OCTs) that facilitate metformin transport, and developmental pathway receptors for TGF-beta, Smoothened, Notch, and Wnt. In principle, PAX3::FOXO1 activity itself can be modified by targeting epigenetic modifiers, transcriptional inhibitors, enzymes that impact PAX3::FOXO1 post-translational modifications, or DNA damage/repair pathways. Finally, PAX3::FOXO1 mRNA or protein could in principle be directly targeted for degradation by siRNAs/ASOs or PROTACs/bioPROTACs, respectively. Transcriptional targets of PAX3::FOXO1 can also be targeted, although to date they have not shown durable activity. Created in BioRender. Turco, G. (2025) https://BioRender.com/ty4sufs
